Pathway figure: Molecular Pathways: Mitochondrial Reprogramming in Tumor Progression and Therapy
Paper: Molecular Pathways: Mitochondrial Reprogramming in Tumor Progression and Therapy. M. Cecilia Caino, et al. Clin Cancer Res. ;22(3):540-545. PMC4738153, F1

Caption: Activation of the PI3K pathway leads to formation of PIP3 and recruitment of Akt to the cell membrane, where it can be phosphorylated and activated. (Left) Exposure to small molecule PI3K antagonists currently in the clinic promotes the Hsp90-dependent recruitment of active Akt2 from cytosol to mitochondria, and Akt-phosphorylation of the permeability pore component CypD resulting in apoptosis inhibition. (Right) Exposure to PI3K therapy also induces the oxidative phosphorylation-dependent redistribution of mitochondria to the cortical cytoskeleton in proximity with focal adhesion complexes implicated in cell motility, and providing an efficient, regional energy source to fuel tumor cell motility and invasion. PI3K therapy reprogramming can be blocked by combination with the mtHsp90 inhibitor Gamitrinib. ECM, extracellular matrix; ETC, electron transport chain; RTK, receptor tyrosine kinase.
